# SAM regulon

Organism: Chloroflexus aggregans DSM 9485
Source: RegPrecise 3
Regulator type: RNA regulatory element
Size: 12 genes in 3 operons
Method: comparative genomics reconstruction; positions are relative to the first gene's start codon

Regulated operons:
Operon metY-metX
  Element: GCACTCATCCAGAGC... at -215 (score 82.4)
  metY (Cagg_0970): O-acetylhomoserine sulfhydrylase (EC 2.5.1.49) / O-succinylhomoserine sulfhydrylase (EC 2.5.1.48)
  metX (Cagg_0969): Homoserine O-acetyltransferase (EC 2.3.1.31)
Operon mtnA-Cagg_3561-adk-Cagg_3563-ahcY-metK
  Element: GCTCATCGAGATGGG... at -135 (score 84.4)
  mtnA (Cagg_3560): Methylthioribose-1-phosphate isomerase (EC 5.3.1.23)
  Cagg_3561: hypothetical protein
  adk (Cagg_3562): putative Adenosine kinase (EC 2.7.1.20)
  Cagg_3563: oxidoreductase domain protein
  ahcY (Cagg_3564): Adenosylhomocysteinase (EC 3.3.1.1)
  metK (Cagg_3565): S-adenosylmethionine synthetase (EC 2.5.1.6)
Operon metI-metF-map-Cagg_1945
  Element: GCACTCATCCAGAGC... at -181 (score 69.5)
  metI (Cagg_1948): Cystathionine gamma-synthase (EC 2.5.1.48)
  metF (Cagg_1947): 5,10-methylenetetrahydrofolate reductase (EC 1.5.1.20)
  map (Cagg_1946): Methionine aminopeptidase (EC 3.4.11.18)
  Cagg_1945: hypothetical protein

Biological process: Methionine biosynthesis
Effector: S-adenosylmethionine
Regulator family: RF00162
Regulog: SAM - Chloroflexia
